EC 2.1.4.2: scyllo-inosamine-4-phosphate amidinotransferase (BRENDA)
Reaction: L-arginine + 1-amino-1-deoxy-scyllo-inositol 4-phosphate = L-ornithine + 1-guanidino-1-deoxy-scyllo-inositol 4-phosphate
Class: Transferases > Transferring one-carbon groups > Amidinotransferases
Synonyms: aminocyclitolamidinotransferase, arginine:Xamidinotransferase, inosamine-P-amidinotransferase, inosamine-phosphate amidinotransferase, L-arginine:inosamine phosphate amidinotransferase, L-arginine:inosamine-P-amidinotransferase
KEGG pathways: Biosynthesis of secondary metabolites; Streptomycin biosynthesis
MetaCyc pathways: streptomycin biosynthesis

Protein:
- Streptomyces griseus, Streptomyces consensus, Streptomyces griseus SPH, no activity in Streptomyces griseus, no activity in Streptomyces griseus ATCC 10971, Streptomyces griseus W4, Streptomyces bikiniensis [Guthmiller 1994, Humm 1997, Bedekar 1998, Fritsche 1999, Walker 1966, Tohyama 1987]
- ATCC 11062; Streptomyces bikiniensis [Walker 1973, Walker 1966, Walker 1975]
- ATCC 12475; Streptomyces griseus [Walker 1966]
- ATCC 12475; ATCC 11984; Streptomyces griseus [Walker 1973]
- ATCC 12628; Streptomyces griseocarneus [Walker 1973, Walker 1966, Walker 1975]
- ATCC 12760; Streptomyces humidus [Walker 1973, Walker 1975]
- ATCC 12853; Streptomyces kanamyceticus [Walker 1966]
- ATCC 14077; Streptomyces galbus [Walker 1973, Walker 1975]
- ATCC 23265; Streptomyces ornatus [Walker 1975]
- ATCC10137; Streptomyces griseus ATCC 10137 [Bedekar 1998]
- forma glebosus, ATCC 14607; Streptomyces hygroscopicus [Walker 1973, Walker 1974, Walker 1975]
- strB1; Streptomyces galbus, Streptomyces galbus strB1 [Fritsche 1998]
- var. bluensis NRRL 2876; Streptomyces bluensis [Walker 1973, Walker 1966]
- Q53814; Streptomyces bluensis [Bedekar 1998]
- Q54256 (Q54256: genebank acc. No.); Streptomyces galbus [Bedekar 1998]
- strB1 (P08078) (EMBL accession number); Streptomyces griseus strB1 [Fritsche 1998]
- strB1 (P08078) (strB1 (P08078): EMBL accession number; strB1 (P08078): strB1, genbank seq.acc. number); Streptomyces griseus [Fritsche 1998]
- strB1 (P08078) (strB2; ATCC10137; strB1 (P08078): strB1, genbank seq.acc. number); Streptomyces griseus [Bedekar 1998]
- strB1 (Q54258) (strB1, genebank acc. No.); Streptomyces glaucescens strB1 [Bedekar 1998, Fritsche 1998]
- strB2 (P29780); Streptomyces griseus strB2 [Bedekar 1998]
- strB2 (Q54264) (strB2, genebank acc. No.); Streptomyces glaucescens strB2 [Bedekar 1998, Fritsche 1998]

Natural substrates and products:
- L-arginine + 1-amino-1-deoxy-scyllo-inositol 4-phosphate -> L-ornithine + 1-guanidino-1-deoxy-scyllo-inositol 4-phosphate; Streptomyces griseus, Streptomyces griseocarneus, Streptomyces galbus, Streptomyces bluensis, Streptomyces humidus, Streptomyces consensus, Streptomyces glaucescens strB1, Streptomyces glaucescens strB2, Streptomyces griseus strB2, Streptomyces griseus SPH, Streptomyces griseus ATCC 10137, Streptomyces kanamyceticus, Streptomyces griseus W4, Streptomyces ornatus, Streptomyces griseus strB1, Streptomyces galbus strB1 [Walker 1973, Guthmiller 1994, Humm 1997, Bedekar 1998, Fritsche 1999, Walker 1966, Walker 1975, Tohyama 1987, Fritsche 1998]
- L-arginine + 1-amino-1-deoxy-scyllo-inositol 4-phosphate -> L-ornithine + 1-guanidino-1-deoxy-scyllo-inositol 4-phosphate (biosynthesis of streptomycin); Streptomyces bikiniensis, Streptomyces hygroscopicus, Streptomyces bluensis, Streptomyces griseus [Walker 1973, Bedekar 1998, Walker 1966, Walker 1974, Walker 1975, Tohyama 1987, Fritsche 1998]

Substrates and products:
- enzyme cannot utilize glycine as guanidino acceptor; Streptomyces griseus, Streptomyces griseus SPH, Streptomyces griseus ATCC 10137 [Guthmiller 1994, Bedekar 1998]
- inosamine derivatives must be phosphorylated to serve as substrates, phosphates must be esterified with the hydroxyl group para to the amino group to be transamidinated; Streptomyces bikiniensis [Walker 1975]
- 2-deoxystreptidine 6-phosphate + scyllo-inosaminephosphate -> ?; Streptomyces griseus [Fritsche 1998]
- arginine + 1,4-diaminobutylphosphonic acid -> ornithine + ?; Streptomyces bikiniensis [Walker 1973, Walker 1975]
- arginine + 1-D-1,3-diamino-1,2,3-trideoxy-scyllo-inositol 6-phosphate -> ornithine + ?; Streptomyces hygroscopicus [Walker 1974]
- arginine + 1-D-1,3-diamino-1,3-dideoxy-scyllo-inositol 6-phosphate -> ornithine + ?; Streptomyces hygroscopicus [Walker 1974]
- arginine + 1-D-1-guanidino-3-amino-1,3-dideoxy-scyllo-inositol 6-phosphate -> ornithine + ?; Streptomyces hygroscopicus [Walker 1974]
- arginine + 1-D-1-O-carbamoyl-3-amino-3-deoxy-scyllo-inositol 6-phosphate -> ornithine + ?; Streptomyces hygroscopicus [Walker 1974]
- arginine + 2-amino-2-deoxy-neo-inositol 5-phosphate -> ?; Streptomyces griseus [Fritsche 1998]
- arginine + 2-amino-2-deoxy-neoinositol 5-phosphate -> ornithine + ?; Streptomyces bikiniensis, Streptomyces hygroscopicus [Walker 1973, Walker 1975]
- arginine + 2-deoxystreptamine 6-phosphate -> N-amidino-2-deoxystreptamine 6-phosphate + ornithine; Streptomyces bikiniensis, Streptomyces bluensis, Streptomyces hygroscopicus [Walker 1966, Walker 1975]
- arginine + 2-deoxystreptidine -> ornithine + ?; Streptomyces bikiniensis, Streptomyces hygroscopicus [Walker 1975]
- arginine + 3-amino-3-deoxy-scyllo-inosamine 4-phosphate -> ?; Streptomyces griseus [Fritsche 1998]
- arginine + canaline -> ?; Streptomyces griseus [Fritsche 1998]
- arginine + hydroxylamine -> ornithine + hydroxyguanidine; Streptomyces bikiniensis, Streptomyces griseus [Walker 1973, Tohyama 1987, Fritsche 1998]
- arginine + inosamine phosphate -> ornithine + ?; Streptomyces griseus [Guthmiller 1994]
- arginine + N-amidinostreptamine 6-phosphate -> ?; Streptomyces griseus [Fritsche 1998]
- arginine + NH2OH -> ornithine + ?; Streptomyces hygroscopicus [Walker 1974]
- arginine + ornithine -> ?; Streptomyces griseus [Fritsche 1998]
- arginine + scyllo-inosamine 4-phosphate -> ?; Streptomyces griseus [Fritsche 1998]
- arginine + scyllo-inosamine 4-phosphate -> ornithine + N-amidino-scyllo-inosamine-4-phosphate; Streptomyces bikiniensis, Streptomyces hygroscopicus, Streptomyces griseus [Walker 1966, Walker 1975, Fritsche 1998]
- arginine + scyllo-inosamine 4-phosphate -> ornithine + N-amidino-scyllo-inosamine-4-phosphate (reversibility of transamidinations with the monoamidinated inosamine phosphate has not yet been demonstrated); Streptomyces bluensis [Walker 1966]
- arginine + streptamine 6-phosphate -> ornithine + N-amidinostreptamine 6-phosphate; Streptomyces bluensis [Walker 1966]
- L-arginine + 1-amino-1-deoxy-scyllo-inositol-4-phosphate -> L-ornithine + 1-guanidino-1-deoxy-scyllo-inositol 4-phosphate; Streptomyces griseus, Streptomyces bikiniensis, Streptomyces hygroscopicus, Streptomyces griseocarneus, Streptomyces galbus, Streptomyces bluensis, Streptomyces humidus, Streptomyces consensus, Streptomyces glaucescens strB1, Streptomyces glaucescens strB2, Streptomyces griseus strB2, Streptomyces griseus SPH, Streptomyces griseus ATCC 10137, Streptomyces kanamyceticus, Streptomyces griseus W4, Streptomyces ornatus, Streptomyces griseus strB1, Streptomyces galbus strB1 [Walker 1973, Guthmiller 1994, Humm 1997, Bedekar 1998, Fritsche 1999, Walker 1966, Walker 1974, Walker 1975, Tohyama 1987, Fritsche 1998]
- L-canavanine + L-ornithine <=> L-canaline + L-arginine; Streptomyces bikiniensis, Streptomyces hygroscopicus, Streptomyces griseus [Walker 1973, Walker 1975, Fritsche 1998]
- N-amidino-scyllo-inosamine 4-phosphate + scyllo-inosaminephosphate -> ? (weak amidino donor); Streptomyces griseus [Fritsche 1998]
- streptidine 6-phosphate + scyllo-inosaminephosphate -> ?; Streptomyces griseus [Fritsche 1998]
- streptidine phosphate + glycylglycine -> ?; Streptomyces bikiniensis, Streptomyces griseocarneus, Streptomyces bluensis, Streptomyces kanamyceticus, Streptomyces griseus [Walker 1973, Walker 1966, Walker 1975, Fritsche 1998]

Inhibitors (-):
- cystamine; Streptomyces bikiniensis, Streptomyces hygroscopicus [Walker 1975]
- cystine; Streptomyces bikiniensis, Streptomyces hygroscopicus [Walker 1975]
- formamidine disulfidedihydrochloride; Streptomyces bikiniensis, Streptomyces hygroscopicus [Walker 1975]
- ornithine (product inhibition, most potent competitive inhibitor); Streptomyces bikiniensis, Streptomyces hygroscopicus [Walker 1975]
- p-chloromercuribenzoate; Streptomyces bikiniensis, Streptomyces hygroscopicus [Walker 1975]

Specific activity:
- 0.17 µmol/min/mg; Streptomyces bikiniensis [Walker 1975]

Source tissue:
- mycelium; Streptomyces bikiniensis, Streptomyces hygroscopicus, Streptomyces griseocarneus, Streptomyces galbus, Streptomyces humidus, Streptomyces bluensis, Streptomyces griseus, Streptomyces kanamyceticus, Streptomyces ornatus [Walker 1973, Bedekar 1998, Walker 1966, Walker 1974, Walker 1975, Tohyama 1987, Fritsche 1998]

Molecular weight:
- 42000 Da (SDS-PAGE); Streptomyces griseus [Tohyama 1987]
- 68900 Da (sedimentation analysis); Streptomyces griseus [Fritsche 1999]
- 80300 Da (calculated molecular mass); Streptomyces griseus [Fritsche 1999]

Crystal structure:
- tetragonal-bipyramidal shaped crystals, belonging to the tetragonal space group P4(3), a = b = 121.3 A, c = 63.74 A; Streptomyces griseus [Fritsche 1998]

Cloning:
- strain strB1, cloned as N-terminal hexa-histidine fusion protein; Streptomyces griseus [Fritsche 1998]

Purification:
- partially; Streptomyces bikiniensis [Walker 1973]
- recombinant enzyme; Streptomyces griseus [Fritsche 1998]

Names used:
- aminocyclitolamidinotransferase; Streptomyces griseus [Guthmiller 1994]
- arginine:Xamidinotransferase; Streptomyces griseus [Walker 1966]

References:
[Walker 1973] Walker, J.B. Amidinotranferases (1973), The Enzymes, 3rd Ed. (Boyer, P. D. , ed. ), 9, 497-509.
[Guthmiller 1994] Guthmiller, P.; Van Pilsum, J.F.; Boen, J.R.; McGuire, D.M. Cloning and sequencing of rat kidney L-arginine:glycine amidinotransferase. Studies on the mechanism of regulation by growth hormone and creatine (1994), J. Biol. Chem., 269, 17556-17560.
[Humm 1997] Humm, A.; Fritsche, E.; Mann, K.; Goehl, M.; Huber, R. Recombinant expression and isolation of human L-arginine:glycine amidinotransferase and identification of its active-site cysteine residue (1997), Biochem. J., 322, 771-776.
[Bedekar 1998] Bedekar, A.; Zink, R.M.; Sherman, D.H.; Line, T.V.; Van Pilsum, J.F. The comparative amino acid sequences, substrate specificities and gene or cDNA nucleotide sequences of some prokaryote and eukaryote amidinotransferases: implications for evolution (1998), Comp. Biochem. Physiol. B, 119B, 677-690.
[Fritsche 1999] Fritsche, E.; Humm, A.; Huber, R. The ligand-induced structural changes of human L-arginine:glycine amidinotransferase. A mutational and crystallographic study (1999), J. Biol. Chem., 274, 3026-3032.
[Walker 1966] Walker, M.S.; Walker, J.B. Enzymic studies on the biosynthesis of streptomycin (1966), J. Biol. Chem., 241, 1262-1270.
[Walker 1974] Walker, J.B. Biosynthesis of the monoguanidinated inositol moiety of bluensomycin, a possible evolutionary precursor of streptomycin (1974), J. Biol. Chem., 249, 2397-2404.
[Walker 1975] Walker, J.B. L-Arginine:inosamine-P amindinotransferase (s) (1975), Methods Enzymol., 43, 451-458.
[Tohyama 1987] Tohyama, H.; Okami, Y.; Umezawa, H. Nucleotide sequence of the streptomycinphosphotransferase and amidinotransferase from Streptomyces griseus (1987), Nucleic acids Res., 15, 1819-1833.
[Fritsche 1998] Fritsche, E.; Bergner, A.; Humm, A.; Piepersberg, W.; Huber, R. Crystal Structure of L-Arginine:Inosamine-Phosphate Amidinotransferase StrB1 from Streptomyces griseus: An Enzyme Involved in Streptomycin Biosynthesis (1998), Biochemistry, 37, 17664-17672.